varenicline
Type: synthetic organic, approved drug

Targets:
1. nicotinic acetylcholine receptor α3 subunit [CHRNA3] (agonist; pKi 7.4; human; α3β4; PMID 32026697)
2. nicotinic acetylcholine receptor α4 subunit [CHRNA4] (agonist, selective; pKi 10.0; human; PMID 16171993)
3. nicotinic acetylcholine receptor α4 subunit [CHRNA4] (agonist; pKi 10.4; human; α4β2; PMID 32026697)